Organism: Clostridioides difficile (strain 630) (Peptoclostridium difficile)

Member: tRNA (guanine-N(7)-)-methyltransferase, gene trmB (CD630_19420), UniProt Q187Q1, EC 2.1.1.33
  guanosine(46) in tRNA + S-adenosyl-L-methionine = N(7)-methylguanosine(46) in tRNA + S-adenosyl-L-homocysteine [RHEA:42708]
  Function: Catalyzes the formation of N(7)-methylguanine at position 46 (m7G46) in tRNA.
  Evidence for the pathway: by sequence model

Pathway: N(7)-methylguanine-tRNA biosynthesis (trna modification) in Clostridioides difficile (strain 630) (Peptoclostridium difficile).
